Organism: Rhizobium etli CFN 42
Source: RegPrecise 3
Regulator type: Transcription factor
Regulation mode: activator (repressor)
Size: 6 genes in 2 operons
Method: comparative genomics reconstruction; positions are relative to the first gene's start codon

Regulated operons:
- ccoN-ccoO-ccoQ-ccoP. Site: TGCAACAGAGTGTAACA at -152 (score 5.4). Genes: ccoN (RHE_PD00296): Cytochrome c oxidase subunit CcoN (EC 1.9.3.1); ccoO (RHE_PD00295): Cytochrome c oxidase subunit CcoO (EC 1.9.3.1); ccoQ (RHE_PD00294): Cytochrome c oxidase subunit CcoQ (EC 1.9.3.1); ccoP (RHE_PD00293): Cytochrome c oxidase subunit CcoP (EC 1.9.3.1).
- fixKf-fixLf. Site: TGTTACACACTGTTACA at -102 (score 5.9). Genes: fixKf (RHE_PF00508): Nitrogen fixation and oxygen response transcriptional regulator FixKf, Crp family; fixLf (RHE_PF00509): Two-component oxygen-sensor histidine kinase FixLf.

Regulon: FixJ regulon
Biological process: Oxidative stress response; Nitrogen fixation
Effector: Oxygen
Regulator family: LuxR
Regulator locus tag: RHE_PF00530
Regulog: FixJ - Rhizobiales
